Candidate Homo sapiens genes, from OCR of the figure and alias matching: IRS1, PDK1, PDK4

Caption: Scheme representing the insulin signalling pathway, the mechanisms involved in the high glucose-induced impairment of the insulin pathway and the proposed mechanism by which PPARβ agonists prevent high glucose-induced insulin resistance in HUVECs.
Paper: PPARβ activation restores the high glucose-induced impairment of insulin signalling in endothelial cells. A M Quintela, et al. Br J Pharmacol. 2014 Jun;171(12):3089-3102. PMC4055208, F8
Pathway figure: Scheme representing the insulin signalling pathway, the mechanisms involved in the high glucose-induced impairment of the insulin pathway and the proposed mechanism by which PPARB agonists prevent high glucose-induced insulin resistance in HUVECs
